Regulon: Rv0275c regulon
Species: Mycobacterium tuberculosis H37Rv
Database: Abasy Atlas
Regulator gene: transcriptional regulator

Activated targets (1):
- Rv0275c, transcriptional regulator: weak evidence

Repressed targets (2):
- Rv0520: weak evidence
- Rv0276, hypothetical protein: weak evidence

Targets with no stated sign (3):
- PE_PGRS38, PE-PGRS family protein PE_PGRS38: weak evidence
- Rv0825c, hypothetical protein: weak evidence
- Rv0826, hypothetical protein: weak evidence
